A compound

Properties
Formula: C17H24O10
Exact mass: 388.1369
Mol weight: 388.37

Classification
Lipids > PR  Prenol lipids > PR01 Isoprenoids > PR0102 C10 isoprenoids (monoterpenes) > PR010207 Iridoid, 10-alkyliridoid and secoiridoid monoterpenoids
Phytochemical compounds > Terpenoids > Monoterpenoids (C10) > Iridoids
Glycosides > O-glycosides > Iridoid glycosides

This compound is Verbenalin.
KEGG compound C09802
Also called: Cornin (glycoside)

Cross-references
CAS: 548-37-8
PubChem: 11990
LIPIDMAPS: LMPR0102070016
KNApSAcK: C00003102
NIKKAJI: J6.444K
